Curated chemical-gene interactions, Comparative Toxicogenomics Database
Organism: Danio rerio

Interactions in context:
- SLC22A7A protein results in increased transport of the compound (PMID 29030288)
- SLC22A7B.3 protein results in increased transport of the compound (PMID 29030288)

Compound: lucifer yellow (MeSH C017475)
